2-deoxy-D-gluconate 3-dehydrogenase
Rhea reaction RHEA:12160

Enzyme classification: EC 1.1.1.125, 2-deoxy-D-gluconate 3-dehydrogenase
Equation: 2-deoxy-D-gluconate + NAD(+) = 3-dehydro-2-deoxy-D-gluconate + NADH + H(+)
Left side:
- 2-deoxy-D-gluconate: CHEBI:57653; formula C6H11O6, charge -1; SMILES O=C([O-])C[C@@H](O)[C@H](O)[C@H](O)CO
- NAD(+) [NAD(1−)]: CHEBI:57540; formula C21H26N7O14P2, charge -1; SMILES NC(=O)c1ccc[n+]([C@@H]2O[C@H](COP(=O)([O-])OP(=O)([O-])OC[C@H]3O[C@@H](n4cnc5c(N)ncnc54)[C@H](O)[C@@H]3O)[C@@H](O)[C@H]2O)c1
Right side:
- 3-dehydro-2-deoxy-D-gluconate: CHEBI:57839; formula C6H9O6, charge -1; SMILES O=C([O-])CC(=O)[C@H](O)[C@H](O)CO
- NADH [NADH(2−)]: CHEBI:57945; formula C21H27N7O14P2, charge -2; SMILES NC(=O)C1=CN([C@@H]2O[C@H](COP(=O)([O-])OP(=O)([O-])OC[C@H]3O[C@@H](n4cnc5c(N)ncnc54)[C@H](O)[C@@H]3O)[C@@H](O)[C@H]2O)C=CC1
- H(+) [hydron]: CHEBI:15378; formula H, charge 1; SMILES [H+]
Reaction SMILES (left to right): O=C([O-])C[C@@H](O)[C@H](O)[C@H](O)CO.NC(=O)C1=CC=C[N+]([C@@H]2O[C@H](COP(=O)([O-])OP(=O)([O-])OC[C@H]3O[C@@H](N4C=NC5=C4N=CN=C5N)[C@H](O)[C@@H]3O)[C@@H](O)[C@H]2O)=C1>>O=C([O-])CC(=O)[C@H](O)[C@H](O)CO.NC(=O)C1=CN([C@@H]2O[C@H](COP(=O)([O-])OP(=O)([O-])OC[C@H]3O[C@@H](N4C=NC5=C4N=CN=C5N)[C@H](O)[C@@H]3O)[C@@H](O)[C@H]2O)C=CC1.[H+]
Status: approved, chemically balanced.
Gene Ontology function: GO:0008678 2-deoxy-D-gluconate 3-dehydrogenase activity
Cross-references: EcoCyc KDUD-RXN; MetaCyc KDUD-RXN; KEGG R04049

Literature: PMID:14285233
